TRIM28
Organism: Homo sapiens

Complexes listed under this subunit:
- TRIM28 x2 [PDB; PDB:6qaj, PDB:2yvr]
- ZNF93, TRIM28 x2, SMARCAD1 x2 [PDB; PDB:7z36]
- TRIM28 x2, SMARCAD1 x2 [PDB; PDB:6h3a, PDB:6qu1]
- HDAC10-PAX3-KAP1 complex: PAX3, TRIM28, HDAC10 [CORUM; PMID 20032463]
- FOXP3-TRIM28-ZFP90 complex: TRIM28, ZFP90, FOXP3 [CORUM; PMID 23543754]
- ZNF304-corepressor complex: DNMT1, TRIM28, SETDB1, ZNF304 [CORUM; PMID 24623306]
- HT_DM_Cluster250: TRIM66, ZBTB39, TRIM24, ZBTB24, ZBTB17, TRIM28, ZBTB37, ZBTB45, NACC1, TRIM33 [Compleat; PMID 22036573]